Pathway figure: The EGFR-Ras-Raf pathway in hair follicle development and integrity
Paper: EGFR-Ras-Raf Signaling in Epidermal Stem Cells: Roles in Hair Follicle Development, Regeneration, Tissue Remodeling and Epidermal Cancers. Eszter Doma, et al. Int J Mol Sci. 2013 Oct;14(10):19361-19384. PMC3821561, F2

Caption: The EGFR-Ras-Raf pathway in hair follicle development and integrity. The hair cycle consists of several phases, namely anagen, catagen, and telogen. In physiological conditions, cyclical on/off switching of the EGFR-Ras-Raf pathway is required for hair cycle progression. Following injury, this cyclical rhythm is temporarily perturbed until the wound is repaired; continuous pathway activation, however, can lead to tumor formation.
